Pathway: pentose phosphate pathway
Organism: Desulfitobacterium hafniense (strain Y51)

Class: Carbohydrate degradation

Sub-pathway: D-glyceraldehyde 3-phosphate and beta-D-fructose 6-phosphate from D-ribose 5-phosphate and D-xylulose 5-phosphate (non-oxidative stage)
Step 2 of 3: Transaldolase, gene tal (DSY4938), UniProt Q24ML5, EC 2.2.1.2
  D-sedoheptulose 7-phosphate + D-glyceraldehyde 3-phosphate = D-erythrose 4-phosphate + beta-D-fructose 6-phosphate [RHEA:17053]
  Location: Cytoplasm
  Evidence for the pathway: by sequence model
